Curated chemical-gene interactions, Comparative Toxicogenomics Database
Organism: Canis lupus familiaris

Effects on cell and tissue processes:
- the compound inhibits the reaction [[Naproxen affects cellular calcium ion homeostasis] which results in increased abundance of Calcium], in Madin Darby Canine Kidney Cells (PMID 25636639)
- the compound affects regulation of cytosolic calcium ion concentration, in Madin Darby Canine Kidney Cells (PMID 21770746)
- the compound inhibits the reaction [bisphenol A affects regulation of cytosolic calcium ion concentration], in Madin Darby Canine Kidney Cells (PMID 21770746)
- bisphenol A inhibits the reaction [the compound affects regulation of cytosolic calcium ion concentration], in Madin Darby Canine Kidney Cells (PMID 21770746)

Compound: 2,5-di-tert-butylhydroquinone (MeSH C019359)
